Pathway figure: NLRP3 inflammasome assembly
Paper: Spotlight on the NLRP3 inflammasome pathway. Marine Groslambert, et al. J Inflamm Res. 2018;11:359-374. PMC6161739, F2
Automatic matches of the figure's words to Homo sapiens gene names (unchecked): NLRP3, TNF, GSDMD
Automatic matches of the figure's words to Mus musculus gene names (unchecked): Msu, Nlrp3, Tnf, Gsdmd

Caption: Control of NLRP3 inflammasome assembly.Notes: Inflammasome formation requires coordinated NLRP3 priming and activation. PAMPs/DAMPs and cytokines prime NLRP3 through rapid post-translational modifications (non-transcriptional priming) and then NF-κB-dependent transcriptional upregulation of NLRP3 and putative other factors (transcriptional priming). Activation signals are provided by various stress signals including change in plasma membrane permeability, lysosome rupture, and metabolic stress. Downstream signaling pathways rely on cytosolic K+ decrease. Increase in cytosolic Ca2+ and decrease in cAMP are also often observed. NLRP3 activation results in inflammasome assembly and caspase-1 activation.Abbreviations: PAMPs, pathogen-associated molecular patterns; DAMPs, damage-associated molecular patterns; TLR, Toll-like receptor; TNFR, tumor necrosis factor receptor; MSU, monosodium urate; ROS, reactive oxygen species; GSDMD, gasdermin-D; ASC, apoptosis-associated speck-like protein containing a CARD domain.
